Regulon: Glycine regulon
Species: Shewanella halifaxensis HAW-EB4
Database: RegPrecise 3
Biological process: Glycine metabolism
Effector: Glycine
Regulator family: RF00504
Regulog: Glycine - Shewanellaceae
Regulator type: RNA regulatory element
Size: 1 genes in 1 operons
Method: comparative genomics reconstruction; positions are relative to the first gene's start codon

Regulated operons:
Operon glyP
  Element: TGAAGGTAGCAGGAG... at -451 (score 35.7); GACGAGCCTCTGGAG... at -337 (score 60.5)
  glyP (Shal_0768): Sodium/glycine symporter GlyP
